Organism: Homo sapiens

Complexes listed under this subunit:
1. [this subunit] x3 [PDB; PDB:3swy]
2. [this subunit] x3, CNGB3 [PDB; PDB:8evc, PDB:8etp, PDB:8eva, PDB:8euc, PDB:8ev8, PDB:8evb, PDB:8ev9, PDB:8eu3]

Subunit: CNGA3